hsp-16.49 (WB:WBGene00002020)
GO-CAM causal activity model. Organism: Caenorhabditis elegans.

Annotated activities:
- hsp-16.48 acts in endoplasmic reticulum unfolded protein response [expression pattern: PMID 12186849]